A glycan

Properties:
- Mass: 1379.2 (Asn)
- Composition: (GlcNAc)2 (Man)6 (Asn)1

This glycan is (GlcNAc)2 (Man)6 (Asn)1.
KEGG glycan G10811

Cross-references:
- CCSD
- :
- 7589
- 24572
- 38480
- GlyTouCan:
- G34499SX
- JCGGDB:
- JCGG-STR027355
